# PCK1 (phosphoenolpyruvate carboxykinase 1)

Organism: Homo sapiens
Source: iPTMnet

Substrates (phosphorylation sites) (2):
- INSIG2 (insulin induced gene 2): S151 (UniProt); PMID 32322062
- INSIG1 (insulin induced gene 1): S207 (UniProt); PMID 32322062
